Relations between molecules in a Homo sapiens pathway from PathBank.
The pairs below are inferred automatically from reactions and complexes. Any citations are for those, not for the pair itself.

AGXT catalyses a step that precedes the step catalysed by ALAS1 [PMID 2095458, 6783036]; GATM [PMID 3800397, 6783036]; GCAT [PMID 6783036]; GLDC; SHMT2 [PMID 6783036, 8999870].
ALAS1 catalyses a step that precedes the step catalysed by ALDH2; DLD [PMID 1429740, 1542694, 1939222, 2095458, 2188967, 2263504 and 19 more].
ALDH2 catalyses a step that precedes the step catalysed by AGXT, DLD.
AMT catalyses a step that precedes the step catalysed by DLD; SHMT2 [PMID 6469978, 8505317, 8611185, 9038835, 15355973, 21876188].
BHMT catalyses a step that precedes the step catalysed by CBS; DMGDH [PMID 6180732, 8798461].
CBS catalyses a step that precedes the step catalysed by BHMT; CTH [PMID 681363, 6456763, 10052942, 10212249, 11524006, 19261609 and 1 more].
Each of CTH, MAOA catalyses a step that precedes the step catalysed by SDS.
DLD catalyses a step that precedes the step catalysed by GCAT [PMID 1542694, 2263504, 10712613, 12372595, 15355973, 16436377]; GLDC.
DMGDH catalyses a step that precedes the step catalysed by GNMT.
GAMT catalyses a step that precedes the step catalysed by GNMT [PMID 2001229, 10843803, 11810299].
GATM catalyses a step that precedes the step catalysed by AGXT, ALAS1, GCAT, GLDC, SHMT2.
GCAT catalyses a step that precedes the step catalysed by DLD [PMID 1429740, 1542694, 2263504, 2365818, 2914958, 3718468 and 5 more].
GLDC catalyses a step that precedes the step catalysed by AMT.
GLYCTK catalyses a step that precedes the step catalysed by PHGDH [PMID 11751922].
GNMT catalyses a step that precedes the step catalysed by ALAS1, SARDH, SHMT1, SHMT2; GAMT [PMID 2001229, 10843803, 11810299].
PHGDH catalyses a step that precedes the step catalysed by GLYCTK; PSAT1 [PMID 10713460, 11751922, 12633500, 19235232].
PSAT1 catalyses a step that precedes the step catalysed by PHGDH; PSPH [PMID 9188776, 9573387, 12213811, 12633500].
PSPH catalyses a step that precedes the step catalysed by CBS [PMID 681363, 6456763, 9188776, 10052942, 11524006, 12213811 and 1 more]; SDS [PMID 2674117, 9188776, 9573387, 12213811, 18342636]; SHMT1 [PMID 8505317, 8611185, 9038835, 9188776, 9573387, 9753690 and 1 more]; SRR [PMID 9188776, 11054547, 12213811, 12393813, 15193426, 15536068 and 2 more].
SARDH catalyses a step that precedes the step catalysed by AGXT, GATM, GNMT, SHMT1; GCAT [PMID 2263504, 10444331, 10712613]; GLDC [PMID 1959641, 1993704, 2025283, 10444331, 15355973, 22825317]; SHMT2 [PMID 8505317, 8611185, 9038835, 10444331, 21876188, 22825317].
SDS catalyses a step that precedes the step catalysed by CBS, SHMT1, SRR.
SHMT1 catalyses a step that precedes the step catalysed by ALAS1 [PMID 627563, 2095458, 8505317]; CBS [PMID 681363, 8505317, 19531479]; GARS1 [PMID 627563, 3110140, 6795186, 8505317, 9753690, 11802770 and 1 more]; GNMT [PMID 627563, 3110140, 6795186, 8505317, 8611185, 9038835 and 5 more]; SDS [PMID 2674117, 8505317, 8611185, 9038835, 18342636]; SHMT2 [PMID 627563, 8999870]; SRR [PMID 8505317, 11054547].
SHMT2 catalyses a step that precedes the step catalysed by AGXT [PMID 6783036, 8999870]; AMT [PMID 627563, 6469978, 8505317, 8611185, 9038835, 15355973 and 1 more]; GATM [PMID 3800397, 8999870]; GCAT [PMID 627563, 2263504, 8505317, 8611185, 8999870, 9038835 and 1 more]; GLDC [PMID 627563, 8505317, 8611185, 9038835, 15355973]; GNMT [PMID 8999870]; SHMT1.
acetyl-CoA is consumed under control of GCAT.
water is consumed under control of CTH, SHMT1.
succinyl-CoA is consumed under control of ALAS1.
S-adenosyl-L-methionine is consumed under control of GNMT [PMID 10843803, 11810299].
glycine is consumed under control of AGXT, GARS1; ALAS1 [PMID 2263504]; GATM [PMID 8547310]; GCAT [PMID 2263504, 10712613]; GLDC [PMID 15355973]; GNMT [PMID 10843803, 11810299]; SHMT1, SHMT2 [PMID 8505317, 8611185, 9038835].
sarcosine is consumed under control of GNMT; SARDH [PMID 10444331].
(6R)-5,10-methylenetetrahydrofolate(2-) is consumed under control of SHMT1, SHMT2 [PMID 8505317, 8611185, 9038835].
O-phospho-L-serine is consumed under control of PSAT1; PSPH [PMID 9188776, 9573387].
Each of orotidine 5'-phosphate, L-arginine is consumed under control of GATM.
Each of NAD(+), dihydrolipoic acid is consumed under control of DLD.
Each of L-glutamic acid, 2-oxoglutaric acid is consumed under control of PSAT1.
ammonia is consumed under control of SDS.
guanidinoacetic acid is consumed under control of GAMT [PMID 2001229, 8651275]; GATM [PMID 8547310].
S-adenosyl-L-homocysteine is consumed under control of GAMT [PMID 2001229]; GNMT.
glyoxylic acid is consumed under control of AGXT [PMID 1703535, 2363689, 3416563, 12899834, 15802217].
8-[(Aminomethyl)sulfanyl]-6-sulfanyloctanoic acid is consumed under control of AMT.
L-alanine is consumed under control of AGXT [PMID 1703535, 9038835, 9783918].
3-phosphoglyceric acid is consumed under control of GLYCTK, PHGDH.
L-serine is consumed under control of AGXT [PMID 9783918, 10960483]; CBS, SARS1, SRR; SDS [PMID 2674117]; SHMT1, SHMT2 [PMID 8505317, 8611185, 9038835].
methylglyoxal is consumed under control of ALDH2.
homocysteine is consumed under control of BHMT, CBS.
L-cystathionine is consumed under control of CTH [PMID 10212249, 10727430, 15189131, 19261609].
N,N-dimethylglycine is consumed under control of DMGDH [PMID 1123190, 10767172].
glycine betaine is consumed under control of BHMT [PMID 8798461, 9281325, 18230605, 18457970, 23665415].
aminoacetone is consumed under control of MAOA.
5,6,7,8-tetrahydrofolic acid is consumed under control of AMT, SHMT1, SHMT2.
(R)-lipoic acid is consumed under control of GLDC.
3-hydroxypyruvic acid is consumed under control of AGXT.
3-phosphonooxypyruvic acid is consumed under control of PHGDH; PSAT1 [PMID 12633500].
D-glyceric acid is consumed under control of GLYCTK.
pyruvic acid is consumed under control of AGXT, SDS.
acetyl-CoA is used to produce Coenzyme A, L-2-amino-3-oxobutanoic acid.
water is used to produce 2-oxobutanoic acid, 5,6,7,8-tetrahydrofolic acid, L-cysteine, L-serine, ammonia.
succinyl-CoA is used to produce 5-aminolevulinic acid, Coenzyme A.
S-adenosyl-L-methionine is used to produce sarcosine [PMID 10843803, 11810299]; S-adenosyl-L-homocysteine [PMID 1528988, 1594447, 1847521, 1965190, 2001229, 2403362 and 29 more].
glycine is used to produce 5,6,7,8-tetrahydrofolic acid, 8-[(Aminomethyl)sulfanyl]-6-sulfanyloctanoic acid, Coenzyme A, L-alanine, carbon dioxide, glyoxylic acid, orotidine 5'-phosphate; S-adenosyl-L-homocysteine, sarcosine [PMID 10843803, 11810299]; adenosine 5'-monophosphate [PMID 911815, 1874447, 1998498, 2176490, 2785919, 3170595 and 24 more]; guanidinoacetic acid [PMID 8547310]; L-serine [PMID 8505317, 8611185, 9038835]; 5-aminolevulinic acid [PMID 2263504]; L-2-amino-3-oxobutanoic acid [PMID 10712613].
sarcosine is used to produce S-adenosyl-L-methionine; glycine [PMID 10444331, 10642506]; formaldehyde [PMID 10642506].
(6R)-5,10-methylenetetrahydrofolate(2-) is used to produce L-serine [PMID 8505317, 8611185, 9038835]; 5,6,7,8-tetrahydrofolic acid.
O-phospho-L-serine is used to produce 3-phosphonooxypyruvic acid, L-glutamic acid; L-serine [PMID 9188776, 9573387].
orotidine 5'-phosphate is used to produce L-arginine, glycine.
Each of NAD(+), dihydrolipoic acid is used to produce (R)-lipoic acid, NADH.
L-glutamic acid is used to produce 2-oxoglutaric acid, O-phospho-L-serine.
ammonia is used to produce L-serine.
guanidinoacetic acid is used to produce L-arginine, S-adenosyl-L-methionine; glycine [PMID 8547310]; creatine [PMID 2001229].
L-arginine is used to produce guanidinoacetic acid, orotidine 5'-phosphate.
S-adenosyl-L-homocysteine is used to produce S-adenosyl-L-methionine [PMID 2001229, 2403362, 9380738, 11559542]; creatine, glycine.
glyoxylic acid is used to produce glycine, pyruvic acid.
8-[(Aminomethyl)sulfanyl]-6-sulfanyloctanoic acid is used to produce (6R)-5,10-methylenetetrahydrofolate(2-), ammonia, dihydrolipoic acid.
L-alanine is used to produce glycine [PMID 1703535, 9038835, 9783918, 15240345]; L-serine, pyruvic acid.
3-phosphoglyceric acid is used to produce 3-phosphonooxypyruvic acid, ATP, D-glyceric acid.
L-serine is used to produce 3-hydroxypyruvic acid, D-serine, ammonia, pyruvic acid, water; (6R)-5,10-methylenetetrahydrofolate(2-), glycine [PMID 8505317, 8611185, 9038835]; adenosine 5'-monophosphate [PMID 911815, 1874447, 1998498, 2176490, 2785919, 3170595 and 23 more]; L-alanine [PMID 6469715, 9783918, 10347152, 10960483]; L-cystathionine [PMID 681363, 9790750].
methylglyoxal is used to produce pyruvic acid.
homocysteine is used to produce L-cystathionine, L-methionine, N,N-dimethylglycine, water.
L-cystathionine is used to produce 2-oxobutanoic acid, ammonia [PMID 10212249, 19261609]; L-cysteine [PMID 10727430, 15189131].
N,N-dimethylglycine is used to produce formaldehyde, sarcosine [PMID 1123190, 10767172].
glycine betaine is used to produce L-methionine, N,N-dimethylglycine [PMID 9281325].
aminoacetone is used to produce ammonia, hydrogen peroxide, methylglyoxal.
5,6,7,8-tetrahydrofolic acid is used to produce (6R)-5,10-methylenetetrahydrofolate(2-), ammonia, dihydrolipoic acid, glycine, water.
(R)-lipoic acid is used to produce 8-[(Aminomethyl)sulfanyl]-6-sulfanyloctanoic acid, carbon dioxide.
3-hydroxypyruvic acid is used to produce L-serine, pyruvic acid.
2-oxoglutaric acid is used to produce 3-phosphonooxypyruvic acid, L-glutamic acid.
3-phosphonooxypyruvic acid is used to produce O-phospho-L-serine [PMID 12633500]; 2-oxoglutaric acid, 3-phosphoglyceric acid.
D-glyceric acid is used to produce 3-phosphoglyceric acid.
pyruvic acid is used to produce 3-hydroxypyruvic acid, L-alanine, L-serine, glyoxylic acid.
L-2-amino-3-oxobutanoic acid is used to produce aminoacetone.
AGXT controls production of glycine [PMID 1703535, 9038835, 9783918]; 3-hydroxypyruvic acid, L-serine, glyoxylic acid, pyruvic acid; L-alanine [PMID 9783918, 10960483].
ALAS1 controls production of Coenzyme A; 5-aminolevulinic acid [PMID 2263504].
ALDH2 controls production of pyruvic acid.
AMT controls production of (6R)-5,10-methylenetetrahydrofolate(2-) [PMID 15355973]; ammonia [PMID 6469978]; dihydrolipoic acid.
BHMT controls production of L-methionine, N,N-dimethylglycine [PMID 9281325].
CBS controls production of water; L-cystathionine [PMID 10052942, 11524006].
CTH controls production of ammonia [PMID 6456763, 10212249, 11578145, 16037612, 16444005, 17451884 and 2 more]; L-cysteine [PMID 10727430, 15189131]; 2-oxobutanoic acid [PMID 6456763, 10212249, 11578145, 16037612, 16444005, 19261609].
DLD controls production of (R)-lipoic acid, NADH.
DMGDH controls production of sarcosine [PMID 1123190, 10767172]; formaldehyde [PMID 1123190, 10767172, 11231903].
GAMT controls production of S-adenosyl-L-methionine, creatine [PMID 2001229].
Each of GARS1, SARS1 controls production of adenosine 5'-monophosphate.
GATM controls production of glycine [PMID 8547310]; L-arginine, orotidine 5'-phosphate; guanidinoacetic acid [PMID 8547310, 9148748, 9218780, 11555793].
GCAT controls production of Coenzyme A; L-2-amino-3-oxobutanoic acid [PMID 10712613].
GLDC controls production of 8-[(Aminomethyl)sulfanyl]-6-sulfanyloctanoic acid, carbon dioxide.
GLYCTK controls production of 3-phosphoglyceric acid, D-glyceric acid.
GNMT controls production of S-adenosyl-L-methionine, glycine; S-adenosyl-L-homocysteine, sarcosine [PMID 10843803, 11810299].
MAOA controls production of ammonia [PMID 4398930, 6408492, 8211186, 8515683]; hydrogen peroxide [PMID 2764901, 3996536, 4156831, 4398930, 6408492, 8211186 and 12 more]; methylglyoxal.
PHGDH controls production of 3-phosphoglyceric acid; 3-phosphonooxypyruvic acid [PMID 19235232].
PSAT1 controls production of O-phospho-L-serine [PMID 12633500]; 2-oxoglutaric acid, 3-phosphonooxypyruvic acid, L-glutamic acid.
PSPH controls production of L-serine [PMID 9188776, 9573387].
SARDH controls production of glycine [PMID 10444331]; formaldehyde [PMID 10444331, 22825317].
SDS controls production of L-serine, ammonia, pyruvic acid.
SHMT1 controls production of 5,6,7,8-tetrahydrofolic acid, water; glycine [PMID 627563, 8505317, 8611185, 9038835]; (6R)-5,10-methylenetetrahydrofolate(2-), L-serine [PMID 8505317, 8611185, 9038835].
SHMT2 controls production of glycine [PMID 627563, 8505317, 8611185, 9038835]; (6R)-5,10-methylenetetrahydrofolate(2-), L-serine [PMID 8505317, 8611185, 9038835]; 5,6,7,8-tetrahydrofolic acid.
SRR controls production of D-serine [PMID 11054547, 12393813, 15193426, 15536068, 20106978, 24795622].
Each of acetyl-CoA, succinyl-CoA reacts with glycine.
water reacts with (6R)-5,10-methylenetetrahydrofolate(2-), L-cystathionine, glycine.
S-adenosyl-L-methionine reacts with glycine [PMID 10843803, 11810299].
glycine reacts with (6R)-5,10-methylenetetrahydrofolate(2-) [PMID 8505317, 8611185, 9038835]; (R)-lipoic acid, L-arginine, pyruvic acid.
Each of sarcosine, guanidinoacetic acid reacts with S-adenosyl-L-homocysteine.
O-phospho-L-serine reacts with 2-oxoglutaric acid.
orotidine 5'-phosphate reacts with guanidinoacetic acid.
NAD(+) reacts with dihydrolipoic acid.
L-glutamic acid reacts with 3-phosphonooxypyruvic acid.
ammonia reacts with pyruvic acid.
ADP reacts with 3-phosphoglyceric acid.
glyoxylic acid reacts with L-alanine.
8-[(Aminomethyl)sulfanyl]-6-sulfanyloctanoic acid reacts with 5,6,7,8-tetrahydrofolic acid.
L-alanine reacts with 3-hydroxypyruvic acid.
L-serine reacts with 5,6,7,8-tetrahydrofolic acid, homocysteine, pyruvic acid.
homocysteine reacts with glycine betaine.

Genes (26): AGXT, ALAS1, ALDH2, AMT, BHMT, CBS, CTH, DLD, DMGDH, GAMT, GARS1, GATM, GCAT, GLDC, GLYCTK, GNMT, MAOA, PHGDH, PSAT1, PSPH, SARDH, SARS1, SDS, SHMT1, SHMT2, SRR
Small molecules (49): (6R)-5,10-methylenetetrahydrofolate(2-); (R)-lipoic acid; 2-oxobutanoic acid; 2-oxoglutaric acid; 3-hydroxypyruvic acid; 3-phosphoglyceric acid; 3-phosphonooxypyruvic acid; 5,6,7,8-tetrahydrofolic acid; 5-aminolevulinic acid; 8-[(Aminomethyl)sulfanyl]-6-sulfanyloctanoic acid; ADP; ATP; Coenzyme A; D-glyceric acid; D-serine; L-2-amino-3-oxobutanoic acid; L-alanine; L-arginine; L-cystathionine; L-cysteine; L-glutamic acid; L-methionine; L-serine; N,N-dimethylglycine; NAD(+); NADH; O-phospho-L-serine; S-adenosyl-L-homocysteine; S-adenosyl-L-methionine; acetyl-CoA; adenosine 5'-monophosphate; aminoacetone; ammonia; carbon dioxide; creatine; dihydrolipoic acid; formaldehyde; glycine; glycine betaine; glyoxylic acid; guanidinoacetic acid; homocysteine; hydrogen peroxide; methylglyoxal; orotidine 5'-phosphate; pyruvic acid; sarcosine; succinyl-CoA; water

Pathway: Dimethylglycine Dehydrogenase Deficiency